Organism: Homo sapiens
Assembly: Heterotetramer

Components:
RBX1 (E3 ubiquitin-protein ligase RBX1, UniProt P62877), 1 copy
SKP1 (S-phase kinase-associated protein 1, UniProt P63208), 1 copy
CUL1 (Cullin-1, UniProt Q13616), 1 copy
FBXO16 (F-box only protein 16, UniProt Q8IX29), 1 copy

EC: 2.3.2.27
PDB structures: 1LDJ
Evidence: biological system reconstruction evidence based on inference from background scientific knowledge used in manual assertion (ECO:0005547)
References: PMID 34445249, PMID 15520277

Complex: SCF E3 ubiquitin ligase complex, FBXO16 variant
Complex Portal accession: CPX-7926
Also called: SCF-FBXO16 complex; CRL1-FBXO16 complex; SCF-FBX16 complex

E3 ubiquitin ligase which catalyzes the transfer of ubiquitin from an E2 enzyme to a substrate bound to a substrate receptor by promoting the formation of an isopeptide bond between the Ub carboxy-terminus and specific lysine side chains on the substrate.

Properties: The cullin protein (CUL1) acts as an assembly factor that provides a scaffold for assembly of a RING box-domain protein (RBX1), the adaptor protein (SKP1) and a substrate receptor. CUL1 consists of an N-terminal helical region that adopts a long stalk-like structure and binds the SKP1-F box protein, and a C-terminal globular domain that binds RBX1. CUL1 binds the SKP1-F box protein complex through the N-terminal portion of its first cullin repeat interacting with both SKP1 and the F-box motif

Gene Ontology: SCF ubiquitin ligase complex (GO:0019005); SCF-dependent proteasomal ubiquitin-dependent protein catabolic process (GO:0031146); ubiquitin binding (GO:0043130); ubiquitin protein ligase activity (GO:0061630)